BBOX1 (butyrobetaine (gamma), 2-oxoglutarate dioxygenase (gamma-butyrobetaine hydroxylase) 1)
Signalling relations curated in SPIKE. Organism: Homo sapiens.

- Interacts with: HSPB3 (IP) [PMID 16169070]